Caption: Synthesis of unexpected compounds 5a–d and target compounds 6a–h. (i) Ar-NHNH2; (ii) R2COOH; (iii) POCl3; (iv) p-aminophenol; (v) allyl bromide, EtOH, reflux, 45 min.; (vi) NaNO2, HOAc, 25–70 °C, 1 h; (vii) 3-(((methylsulfonyl)oxy)methyl)-4-phenyl-1,2,5-oxadiazole 2-oxide, NaOH, THF, reflux, 2 h.
Paper: Design, Synthesis, and Biological Evaluation of a Novel VEGFR-2 Inhibitor Based on a 1,2,5-Oxadiazole-2-Oxide Scaffold with MAPK Signaling Pathway Inhibition. Mater H. Mahnashi, et al. Pharmaceuticals (Basel). 2022 Feb;15(2):246. PMC8880564, SF1
Pathway figure: Design, Synthesis, and Biological Evaluation of a Novel VEGFR-2 Inhibitor Based on a 1,2,5-Oxadiazole-2-Oxide Scaffold with MAPK Signaling Pathway Inhibition
